MNXR167535: reaction in the MetaNetX namespace

Reaction: N-(acetyl)-sphing-4-enine (MNXM1107513) + 1-hexadecanoyl-2-(9Z-octadecenoyl)-sn-glycero-3-phosphoethanolamine (MNXM734218) = 2-(9Z-octadecenoyl)-sn-glycero-3-phosphoethanolamine (MNXM1369649) + 1-hexadecanoyl-N-(acetyl)-sphing-4-enine (MNXM145586)
Mass and charge balanced.
Compounds:
- N-(acetyl)-sphing-4-enine (MNXM1107513; chebi:46979), C20H39NO3, charge 0, SMILES CCCCCCCCCCCCC/C=C/[C@@H](O)[C@H](CO)NC(C)=O
- 1-hexadecanoyl-2-(9Z-octadecenoyl)-sn-glycero-3-phosphoethanolamine (MNXM734218; chebi:73007), C39H76NO8P, charge 0, SMILES CCCCCCCC/C=C\CCCCCCCC(=O)O[C@H](COC(=O)CCCCCCCCCCCCCCC)COP(=O)([O-])OCC[NH3+]
- 2-(9Z-octadecenoyl)-sn-glycero-3-phosphoethanolamine (MNXM1369649; chebi:76088), C23H46NO7P, charge 0, SMILES CCCCCCCC/C=C\CCCCCCCC(=O)O[C@H](CO)COP(=O)([O-])OCC[NH3+]
- 1-hexadecanoyl-N-(acetyl)-sphing-4-enine (MNXM145586; chebi:76077), C36H69NO4, charge 0, SMILES CCCCCCCCCCCCC/C=C/[C@@H](O)[C@H](COC(=O)CCCCCCCCCCCCCCC)NC(C)=O

The same reaction in each source database:
- Rhea 38827: 1-hexadecanoyl-2-(9Z-octadecenoyl)-sn-glycero-3-phosphoethanolamine + N-(acetyl)-sphing-4-enine = 2-(9Z-octadecenoyl)-sn-glycero-3-phosphoethanolamine + 1-hexadecanoyl-N-(acetyl)-sphing-4-enine
